a cis,cis-delta19-37-C56:2-[acp] (cpd28418) in ModelSEED biochemistry

formula C70H132N3O9PR2S, charge 0; SMILES *[NH2+][C@@H](COP(=O)([O-])OCC(C)(C)[C@@H](O)C(=O)NCCC(=O)NCCSC(=O)CCCCCCCCCCCCCCCCC/C=C\CCCCCCCCCCCCCCCC/C=C\CCCCCCCCCCCCCCCCCC)C(*)=O

Synonyms: cis-cis-D19-37-C56-2-ACPs

MetaCyc cis-cis-D19-37-C56-2-ACPs

Formed in:
- NADH + H+ + a trans-delta2-cis,cis-delta19,37-C56:3-[acp] <=> NAD + a cis,cis-delta19-37-C56:2-[acp] (rxn26664, EC 1.3.1.10)
Consumed in:
- a cis,cis-delta19-37-C56:2-[acp] <=> a cis-delta19-37-hydroxy-38-methyl-C57:1-[acp] (rxn26597, EC 2.1.1.-)
- Malonyl-acyl-carrierprotein- + a cis,cis-delta19-37-C56:2-[acp] <=> CO2 + Holo-ACP-Synthases + a cis,cis-delta21,39-3-oxo-C58:2-[acp] (rxn26682, EC 2.3.1.179)
- Malonyl-acyl-carrierprotein- + a cis,cis-delta19-37-C56:2-[acp] <=> CO2 + ACP + a cis,cis-delta21,39-3-oxo-C58:2-[acp] (rxn42101)
- H2O + S-Adenosyl-L-methionine + a cis,cis-delta19-37-C56:2-[acp] <=> S-Adenosyl-homocysteine + H+ + a cis-delta19-37-hydroxy-38-methyl-C57:1-[acp] (rxn46811)